The Putative Heme Handling Protein (HHP) Family (TC 9.B.14)

Transporter Classification Database family. Class 9: Incompletely Characterized Transport Systems; subclass 9.B: Putative transport proteins.

The proteins of the HHP family can be large with ~650 amino acids and as many as 15 or 16 putative TMSs. Parts of them are homologous to the E. coli CycZ putative heme exporter (9.B.14.2.1), the plant chloroplast cytochrome c biogenesis proteins such as CcsA of Chlamydomonas reinhardii (spP48269) and to HelC of Rhodobacter capsulatus (spP29961), also a 6 TMS protein thought to be involved in heme export. Ccl1 of R. capsulatus has been experimentally shown to have eleven TMSs, while CcsA of Mycobacterium leprae has been shown to have 6 TMSs. UniProt puts these homologues in the CcsA/CcmF/CycK/Cel1 family. This family is distantly related to the UniProt CcmC/CycZ/HelC family (Lee et al., 2007). The functions of most of these proteins are not established, but evidence suggests that at least some of them are heme exporters (Baysse et al., 2003; Sutherland et al. 2018). CcmC of E. coli binds heme and interacts with CcmE, a heme chaperone protein that inserts heme into apocytochrome c (Ren and Thöny-Meyer, 2001). Kranz et al. (2009) have reviewed aspects of cytochrome c biogenesis including the mechanisms for covalent modifications and trafficking of heme, and for heme-iron redox control. CryoEM studies on CcsBA is both a heme transporter and an insertase (see TC# 9.A.14.3.1).

Three members of the HHP family (CcmC, CcmF and CcsBA), involved in cytochrome c biosynthesis, possess a conserved tryptophan-rich region (called the WWD domain) in an external loop at the inner membrane surface. The WWD domain binds heme to present it to an acceptor protein (apoCcmE for CcmC or apocytochrome c for CcmF and CcsBA) such that the heme vinyl group covalently attaches to the acceptor. CcmE only interacts stably with CcmC when heme is present. Endogenously synthesized heme enters the external WWD domain of CcmC either via a channel within this six-transmembrane-spanning protein or from the membrane (Richard-Fogal and Kranz, 2010).

Frawley and Kranz, (2009) showed that CcsBA exports and protects heme from oxidation. CcsBA has 10 apparent TMSs and reconstitutes cytochrome c synthesis in the E. coli periplasm; thus, CcsBA is a heme exporter and cytochrome c synthetase. Purified CcsBA contains heme in an 'external heme binding domain' for which two external histidines are shown to serve as axial ligands that protect the heme iron from oxidation. There is also a heme binding site in the membrane domain of CcsBA (Sutherland et al. 2018). The former site may be the active site of the synthetase, while the latter site may be involved in transport. Furthermore, two conserved histidines in TMSs are required for heme to travel to the external heme binding domain. Thus, CcsBA is a heme channel or carrier with a heme binding site within the bilayer.

Organisms employ one of several different enzyme systems to mature cytochromes c (Simon and Hederstedt 2011). The biosynthetic process involves the periplasmic reduction of cysteine residues in the heme c attachment motif of the apocytochrome, transmembrane transport of heme b and stereospecific covalent heme attachment via thioether bonds. The biogenesis System II (or Ccs system) is employed by β-, δ- and ε-proteobacteria, Gram-positive bacteria, Aquificales and cyanobacteria, as well as by algal and plant chloroplasts. System II comprises four (sometimes only three) membrane-bound proteins: CcsA (or ResC) and CcsB (ResB) are the components of the cytochrome c synthase, whereas CcdA and CcsX (ResA) function in the generation of a reduced heme c attachment motif. Some ε-proteobacteria contain CcsBA fusion proteins constituting single polypeptide cytochrome c synthases especially amenable for functional studies (Simon and Hederstedt 2011).